MNXR145272: reaction in the MetaNetX namespace

Reaction: N-acetyl-D-glucosamine + 1D-myo-inositol 1-phosphate = 1D-myo-inositol 2-acetamido-2-deoxy-alpha-D-glucopyranoside + phosphate
Mass and charge balanced.
Compounds:
- N-acetyl-D-glucosamine (MNXM1105935; chebi:506227), C8H15NO6, charge 0, SMILES CC(=O)N[C@H]1C(O)O[C@H](CO)[C@@H](O)[C@@H]1O
- 1D-myo-inositol 1-phosphate (MNXM1364687; chebi:58433), C6H11O9P, charge -2, SMILES O=P([O-])([O-])O[C@@H]1[C@H](O)[C@H](O)[C@@H](O)[C@H](O)[C@H]1O
- 1D-myo-inositol 2-acetamido-2-deoxy-alpha-D-glucopyranoside (MNXM732396; chebi:52442), C14H25NO11, charge 0, SMILES CC(=O)N[C@H]1[C@@H](O[C@@H]2[C@H](O)[C@H](O)[C@@H](O)[C@H](O)[C@H]2O)O[C@H](CO)[C@@H](O)[C@@H]1O
- phosphate (MNXM9; chebi:43474), HO4P, charge -2, SMILES [H]OP(=O)([O-])[O-]

The same reaction in each source database:
- BiGG IACGAMS: Phosphate + 1D-myo-inositol 2-Acetamido-2-deoxy-D-glucopyranoside = N-Acetyl-D-glucosamine + 1D-myo-Inositol 1-phosphate
